Environmental Pollutants
Lepomis megalotis, Comparative Toxicogenomics Database, MeSH D004785

Environmental Pollutants results in decreased activity of protein:
- ALAD (PMID 17335901)
